MNXR194642: reaction in the MetaNetX namespace

Reaction: koraiol (MNXM1128635) + diphosphate (MNXM11) = (2E,6E)-farnesyl diphosphate (MNXM1363833) + H2O (WATER)
Mass and charge balanced.
Compounds:
- koraiol (MNXM1128635; chebi:167323), C15H26O, charge 0, SMILES CC1(C)C[C@H]2[C@@H]1CC[C@](C)(O)[C@H]1CC[C@]21C
- diphosphate (MNXM11; chebi:33019), HO7P2, charge -3, SMILES [H]OP(=O)([O-])OP(=O)([O-])[O-]
- (2E,6E)-farnesyl diphosphate (MNXM1363833; chebi:175763), C15H25O7P2, charge -3, SMILES CC(C)=CCC/C(C)=C/CC/C(C)=C/COP(=O)([O-])OP(=O)([O-])[O-]
- H2O (WATER; mnx:WATER), H2O, charge 0, SMILES [H]O[H]

The same reaction in each source database:
- Rhea 66640: (2E,6E)-farnesyl diphosphate + H2O = koraiol + diphosphate
